A glycan

Properties
* Mass: 463.4
* Composition: (Gal)1 (GalNAc)1 (S)1

This glycan is (Gal)1 (GalNAc)1 (S)1.
KEGG glycan G12494

Cross-references
* CCSD
* :
* 40632
* 45644
* 47145
* 47146
* GlyTouCan:
* G88286KJ
* JCGGDB:
* JCGG-STR016056
